Relations of Homo sapiens PDE5A in PhosphoSitePlus, through Pathway Commons

PDE5A has its phosphorylation controlled by PRKACA [PMID 2168396, 11723116, 12359732, 16690614, 20071362, 23312004 and 3 more]; PRKG1 [PMID 2168396, 11723116, 12359732, 16690614, 20071362, 23312004 and 3 more].